Text mining of the figure suggests these Homo sapiens genes: AGTR1, ATM, SLC33A1, PGR-AS1, ALDH1A2, AGTR2, VEGFA, VEGFB, VEGFC, VEGFD, PGF, NFKB1, TLR1, TLR2, TLR3, TLR4, TLR5, TLR6, TLR7, TLR8, TLR9, TLR10, NLRP3, IL1A, IL1B, IL18

Caption: Potential mechanisms of Aldh1a2-mediated mitigation of hyperoxia-induced lung injury in neonatal rats. Hyperoxia exposure activates the NF-κB pathway, leading to NLRP3 inflammasome activation and subsequent cellular damage accompanied by alveolar simplification. Aldh1a2 promotes AT2-to-AT1 differentiation, enhances VEGF expression, and suppresses the NF-κB pathway, thereby attenuating NLRP3 inflammasome activation and ultimately mitigating alveolar injury
Paper: Intratracheal administration of mesenchymal stem cells ameliorates hyperoxia-induced bronchopulmonary dysplasia by inhibiting NLRP3 inflammasome activation: the critical role of Aldh1a2. Xuejing Xu, et al. Stem Cell Res Ther. 2026;17(NA). PMC12821998, F18
Pathway figure: Mechanisms of Aldh1a2-mediated mitigation of hyperoxia-induced lung injury in neonatal rats
